Automatic matches of the figure's words to Homo sapiens gene names (unchecked): HLA-DQA2, PDX1, HLA-DQB1, IGF1, INS, CTSB, PSEN1, IGFBP7, INSR, RB1, HERPUD1, LRP2, SP3, XRCC6, CEBPA, ARPC3, SP1, APOB, APOA1, CETP, LPL, NR2F1, UBE2Z, HNF4A, LIPC, PPARA, CALR, PLK1

Caption: The disease module predicted by GLADIATOR for hyperinsulinism. Proteins participating in the enriched peroxisome proliferator-activated receptor alpha (PPARA) pathway are colored accordingly. Proteins participating in SeedPS or KnownDisPS are marked as hexagons and quadrangles, respectively
Paper: GLADIATOR: a global approach for elucidating disease modules. Yael Silberberg, et al. Genome Med. 2017;9:48. PMC5446740, Fig. 5
Pathway figure: Disease module predicted by GLADIATOR for hyperinsulinism
